Methylglyoxal degradation in Polaromonas sp. (strain JS666 / ATCC BAA-500)

Class: Secondary metabolite metabolism

Sub-pathway: (R)-lactate from methylglyoxal
Step 2 of 2: Hydroxyacylglutathione hydrolase, gene gloB (Bpro_2055), UniProt Q12BV7, EC 3.1.2.6
  an S-(2-hydroxyacyl)glutathione + H2O = a 2-hydroxy carboxylate + glutathione + H(+) [RHEA:21864]
  Cofactors: Zn(2+)
  Evidence for the pathway: by sequence model
